GTB1 (SGD:S000002629)
GO-CAM causal activity model. Organism: Saccharomyces cerevisiae S288C.

Annotated activities:
- GTB1 acts in polysaccharide biosynthetic process [mutant phenotype: PMID 16373354]
- GTB1 acts in N-glycan processing [mutant phenotype: PMID 16373354]
Other statements:
- GTB1 (contributes to alpha-1,4-glucosidase activity) [mutant phenotype: PMID 16373354]
- GTB1 (located in endoplasmic reticulum lumen) [direct assay: PMID 16373354]
- GTB1 (located in endoplasmic reticulum) [high throughput direct assay: PMID 22842922]
- GTB1 (part of glucosidase II complex) [physical interaction: PMID 16373354]